# Fosfomycin
KEGG compound C06454
Also called: Phosphonomycin; (1R,2S)-Epoxypropylphosphonate

[Properties]
  Formula: C3H7O4P
  Exact mass: 138.0082
  Mol weight: 138.06

[Reactions]
  (S)-2-Hydroxypropylphosphonate + Hydrogen peroxide <=> Fosfomycin + 2 H2O (R08863, EC 1.11.1.23)

[Pathways]
  Biosynthesis of various antibiotics (map00998)
  Metabolic pathways (map01100)
  Biosynthesis of secondary metabolites (map01110)

[Modules]
  Fosfomycin biosynthesis, phosphoenolpyruvate => fosfomycin (M00903)

[Classification]
  Compounds with biological roles > Antibiotics > Others > Aliphatic compounds
  Secondary metabolites in pathway maps [br08011.html] > Biosynthetic pathways and modules of secondary metabolites

[Comment]
  Same as: D04253

[Cross-references]
  CAS: 23155-02-4
  PubChem: 8687
  ChEBI: 28915
  KNApSAcK: C00000789
  PDB-CCD: FCN[PDBj]
  J-GLOBAL: J34.117G
